16 alpha-ethyl-21-hydroxy-19-nor-4-pregnene-3,20-dione
Homo sapiens, Comparative Toxicogenomics Database, MeSH C020175

16 alpha-ethyl-21-hydroxy-19-nor-4-pregnene-3,20-dione results in decreased expression of mRNA:
- AHNAK2, ARFGEF1, ATP11C, CDCA5, CEP83, CKS2, DDX18P1, ENHO, FIGN, HSP90AA5P, INTS6, LAMC1, NAP1L3, NONO, NPY1R, PLD6, PRPF8, SHISA2, SNORA8, SPC25, TOP2B, TPR (PMID 20519331)

16 alpha-ethyl-21-hydroxy-19-nor-4-pregnene-3,20-dione results in increased expression of mRNA:
- AKAP13, ANXA1, ATP2A3, CAPRIN2, DSP, ELF5, GPD1, GUCY2D, MAFB, MAP2, PCLO, RARRES1, RFX3, SETBP1, TM4SF1, TMEM164, TRIM29, TUT7 (PMID 20519331)

16 alpha-ethyl-21-hydroxy-19-nor-4-pregnene-3,20-dione results in increased expression of protein:
- ELF5 (PMID 20519331)

16 alpha-ethyl-21-hydroxy-19-nor-4-pregnene-3,20-dione affects the localization of protein:
- PGR (PMID 21130152)

16 alpha-ethyl-21-hydroxy-19-nor-4-pregnene-3,20-dione results in increased activity of protein:
- PGR (PMID 26022396)

Interactions in context:
- [16 alpha-ethyl-21-hydroxy-19-nor-4-pregnene-3,20-dione co-treated with PGR protein] results in increased expression of CEBPD mRNA (PMID 21130152)
- 16 alpha-ethyl-21-hydroxy-19-nor-4-pregnene-3,20-dione inhibits the reaction [Tetrachlorodibenzodioxin results in increased activity of CYP1A1 protein] (PMID 9535862)
- 16 alpha-ethyl-21-hydroxy-19-nor-4-pregnene-3,20-dione promotes the reaction [PGR protein binds to ELF5 intron] (PMID 20519331)
- ELF5 protein results in increased susceptibility to 16 alpha-ethyl-21-hydroxy-19-nor-4-pregnene-3,20-dione (PMID 20519331)
- Mifepristone inhibits the reaction [16 alpha-ethyl-21-hydroxy-19-nor-4-pregnene-3,20-dione results in increased expression of ELF5 protein] (PMID 20519331)
- [16 alpha-ethyl-21-hydroxy-19-nor-4-pregnene-3,20-dione co-treated with PGR protein] results in increased expression of HSD11B2 mRNA (PMID 21130152)
- [16 alpha-ethyl-21-hydroxy-19-nor-4-pregnene-3,20-dione co-treated with PGR protein] results in increased expression of S100P mRNA (PMID 21130152)
- 2,2',3,3',4,4',5-heptachlorobiphenyl inhibits the reaction [16 alpha-ethyl-21-hydroxy-19-nor-4-pregnene-3,20-dione results in increased activity of PGR protein] (PMID 26022396)
- 2,3',4,4',5-pentachlorobiphenyl inhibits the reaction [16 alpha-ethyl-21-hydroxy-19-nor-4-pregnene-3,20-dione results in increased activity of PGR protein] (PMID 26022396)
- 3,4,5,3',4'-pentachlorobiphenyl inhibits the reaction [16 alpha-ethyl-21-hydroxy-19-nor-4-pregnene-3,20-dione results in increased activity of PGR protein] (PMID 26022396)
- Aldrin inhibits the reaction [16 alpha-ethyl-21-hydroxy-19-nor-4-pregnene-3,20-dione results in increased activity of PGR protein] (PMID 26022396)
- alpha-hexachlorocyclohexane inhibits the reaction [16 alpha-ethyl-21-hydroxy-19-nor-4-pregnene-3,20-dione results in increased activity of PGR protein] (PMID 26022396)
- Benzo(a)pyrene inhibits the reaction [16 alpha-ethyl-21-hydroxy-19-nor-4-pregnene-3,20-dione results in increased activity of PGR protein] (PMID 26022396)
- beta-hexachlorocyclohexane inhibits the reaction [16 alpha-ethyl-21-hydroxy-19-nor-4-pregnene-3,20-dione results in increased activity of PGR protein] (PMID 26022396)
- Chlordan inhibits the reaction [16 alpha-ethyl-21-hydroxy-19-nor-4-pregnene-3,20-dione results in increased activity of PGR protein] (PMID 26022396)
- DDT inhibits the reaction [16 alpha-ethyl-21-hydroxy-19-nor-4-pregnene-3,20-dione results in increased activity of PGR protein] (PMID 26022396)
- delta-hexachlorocyclohexane inhibits the reaction [16 alpha-ethyl-21-hydroxy-19-nor-4-pregnene-3,20-dione results in increased activity of PGR protein] (PMID 26022396)
- Dichlorodiphenyldichloroethane inhibits the reaction [16 alpha-ethyl-21-hydroxy-19-nor-4-pregnene-3,20-dione results in increased activity of PGR protein] (PMID 26022396)
- Dichlorodiphenyl Dichloroethylene inhibits the reaction [16 alpha-ethyl-21-hydroxy-19-nor-4-pregnene-3,20-dione results in increased activity of PGR protein] (PMID 26022396)
- Dieldrin inhibits the reaction [16 alpha-ethyl-21-hydroxy-19-nor-4-pregnene-3,20-dione results in increased activity of PGR protein] (PMID 26022396)
- Endrin inhibits the reaction [16 alpha-ethyl-21-hydroxy-19-nor-4-pregnene-3,20-dione results in increased activity of PGR protein] (PMID 26022396)
- Heptachlor inhibits the reaction [16 alpha-ethyl-21-hydroxy-19-nor-4-pregnene-3,20-dione results in increased activity of PGR protein] (PMID 26022396)
- Hexachlorocyclohexane inhibits the reaction [16 alpha-ethyl-21-hydroxy-19-nor-4-pregnene-3,20-dione results in increased activity of PGR protein] (PMID 26022396)
- Mifepristone inhibits the reaction [16 alpha-ethyl-21-hydroxy-19-nor-4-pregnene-3,20-dione results in increased activity of PGR protein] (PMID 26022396)
- o,p'-DDT inhibits the reaction [16 alpha-ethyl-21-hydroxy-19-nor-4-pregnene-3,20-dione results in increased activity of PGR protein] (PMID 26022396)
- PCB 180 inhibits the reaction [16 alpha-ethyl-21-hydroxy-19-nor-4-pregnene-3,20-dione results in increased activity of PGR protein] (PMID 26022396)
- Pesticides inhibits the reaction [16 alpha-ethyl-21-hydroxy-19-nor-4-pregnene-3,20-dione results in increased activity of PGR protein] (PMID 26022396)
- phenanthrene inhibits the reaction [16 alpha-ethyl-21-hydroxy-19-nor-4-pregnene-3,20-dione results in increased activity of PGR protein] (PMID 26022396)
- pyrene inhibits the reaction [16 alpha-ethyl-21-hydroxy-19-nor-4-pregnene-3,20-dione results in increased activity of PGR protein] (PMID 26022396)
- Soil Pollutants inhibits the reaction [16 alpha-ethyl-21-hydroxy-19-nor-4-pregnene-3,20-dione results in increased activity of PGR protein] (PMID 26022396)
- Toxaphene inhibits the reaction [16 alpha-ethyl-21-hydroxy-19-nor-4-pregnene-3,20-dione results in increased activity of PGR protein] (PMID 26022396)

Effects on cell and tissue processes:
- 16 alpha-ethyl-21-hydroxy-19-nor-4-pregnene-3,20-dione results in increased progesterone receptor signaling pathway, in Osteoblasts, Cell Line, Tumor (PMID 26022396)
- [2,2',3,3',4,4',5-heptachlorobiphenyl results in decreased progesterone receptor signaling pathway] which results in decreased susceptibility to 16 alpha-ethyl-21-hydroxy-19-nor-4-pregnene-3,20-dione, in Osteoblasts, Cell Line, Tumor (PMID 26022396)
- [2,3',4,4',5-pentachlorobiphenyl results in decreased progesterone receptor signaling pathway] which results in decreased susceptibility to 16 alpha-ethyl-21-hydroxy-19-nor-4-pregnene-3,20-dione, in Osteoblasts, Cell Line, Tumor (PMID 26022396)
- [3,4,5,3',4'-pentachlorobiphenyl results in decreased progesterone receptor signaling pathway] which results in decreased susceptibility to 16 alpha-ethyl-21-hydroxy-19-nor-4-pregnene-3,20-dione, in Osteoblasts, Cell Line, Tumor (PMID 26022396)
- [Aldrin results in decreased progesterone receptor signaling pathway] which results in decreased susceptibility to 16 alpha-ethyl-21-hydroxy-19-nor-4-pregnene-3,20-dione, in Osteoblasts, Cell Line, Tumor (PMID 26022396)
- [alpha-hexachlorocyclohexane results in decreased progesterone receptor signaling pathway] which results in decreased susceptibility to 16 alpha-ethyl-21-hydroxy-19-nor-4-pregnene-3,20-dione, in Osteoblasts, Cell Line, Tumor (PMID 26022396)
- [Benzo(a)pyrene results in decreased progesterone receptor signaling pathway] which results in decreased susceptibility to 16 alpha-ethyl-21-hydroxy-19-nor-4-pregnene-3,20-dione, in Osteoblasts, Cell Line, Tumor (PMID 26022396)
- [beta-hexachlorocyclohexane results in decreased progesterone receptor signaling pathway] which results in decreased susceptibility to 16 alpha-ethyl-21-hydroxy-19-nor-4-pregnene-3,20-dione, in Osteoblasts, Cell Line, Tumor (PMID 26022396)
- [Chlordan results in decreased progesterone receptor signaling pathway] which results in decreased susceptibility to 16 alpha-ethyl-21-hydroxy-19-nor-4-pregnene-3,20-dione, in Osteoblasts, Cell Line, Tumor (PMID 26022396)
- [DDT results in decreased progesterone receptor signaling pathway] which results in decreased susceptibility to 16 alpha-ethyl-21-hydroxy-19-nor-4-pregnene-3,20-dione, in Osteoblasts, Cell Line, Tumor (PMID 26022396)
- [delta-hexachlorocyclohexane results in decreased progesterone receptor signaling pathway] which results in decreased susceptibility to 16 alpha-ethyl-21-hydroxy-19-nor-4-pregnene-3,20-dione, in Osteoblasts, Cell Line, Tumor (PMID 26022396)
- [Dichlorodiphenyldichloroethane results in decreased progesterone receptor signaling pathway] which results in decreased susceptibility to 16 alpha-ethyl-21-hydroxy-19-nor-4-pregnene-3,20-dione, in Osteoblasts, Cell Line, Tumor (PMID 26022396)
- [Dichlorodiphenyl Dichloroethylene results in decreased progesterone receptor signaling pathway] which results in decreased susceptibility to 16 alpha-ethyl-21-hydroxy-19-nor-4-pregnene-3,20-dione, in Osteoblasts, Cell Line, Tumor (PMID 26022396)
- [Dieldrin results in decreased progesterone receptor signaling pathway] which results in decreased susceptibility to 16 alpha-ethyl-21-hydroxy-19-nor-4-pregnene-3,20-dione, in Osteoblasts, Cell Line, Tumor (PMID 26022396)
- [Endrin results in decreased progesterone receptor signaling pathway] which results in decreased susceptibility to 16 alpha-ethyl-21-hydroxy-19-nor-4-pregnene-3,20-dione, in Osteoblasts, Cell Line, Tumor (PMID 26022396)
- [Heptachlor results in decreased progesterone receptor signaling pathway] which results in decreased susceptibility to 16 alpha-ethyl-21-hydroxy-19-nor-4-pregnene-3,20-dione, in Osteoblasts, Cell Line, Tumor (PMID 26022396)
- [Hexachlorocyclohexane results in decreased progesterone receptor signaling pathway] which results in decreased susceptibility to 16 alpha-ethyl-21-hydroxy-19-nor-4-pregnene-3,20-dione, in Osteoblasts, Cell Line, Tumor (PMID 26022396)
- [o,p'-DDT results in decreased progesterone receptor signaling pathway] which results in decreased susceptibility to 16 alpha-ethyl-21-hydroxy-19-nor-4-pregnene-3,20-dione, in Osteoblasts, Cell Line, Tumor (PMID 26022396)
- [PCB 180 results in decreased progesterone receptor signaling pathway] which results in decreased susceptibility to 16 alpha-ethyl-21-hydroxy-19-nor-4-pregnene-3,20-dione, in Osteoblasts, Cell Line, Tumor (PMID 26022396)
- [Pesticides results in decreased progesterone receptor signaling pathway] which results in decreased susceptibility to 16 alpha-ethyl-21-hydroxy-19-nor-4-pregnene-3,20-dione, in Osteoblasts, Cell Line, Tumor (PMID 26022396)
- [phenanthrene results in decreased progesterone receptor signaling pathway] which results in decreased susceptibility to 16 alpha-ethyl-21-hydroxy-19-nor-4-pregnene-3,20-dione, in Osteoblasts, Cell Line, Tumor (PMID 26022396)
- [pyrene results in decreased progesterone receptor signaling pathway] which results in decreased susceptibility to 16 alpha-ethyl-21-hydroxy-19-nor-4-pregnene-3,20-dione, in Osteoblasts, Cell Line, Tumor (PMID 26022396)
- [Soil Pollutants results in decreased progesterone receptor signaling pathway] which results in decreased susceptibility to 16 alpha-ethyl-21-hydroxy-19-nor-4-pregnene-3,20-dione, in Osteoblasts, Cell Line, Tumor (PMID 26022396)
- [Toxaphene results in decreased progesterone receptor signaling pathway] which results in decreased susceptibility to 16 alpha-ethyl-21-hydroxy-19-nor-4-pregnene-3,20-dione, in Osteoblasts, Cell Line, Tumor (PMID 26022396)
